Organism: Homo sapiens
Type: enzyme
General function: Involved in receptor signaling protein activity
Specific function: Couples the p55 TNF-receptor (TNF-R55 / TNFR1) to neutral sphingomyelinase (N-SMASE). Specifically binds to the N- smase activation domain of TNF-R55. May regulate ceramide production by N-SMASE
Domains: WD40 (PF00400), GRAM (PF02893), Beach (PF02138)

Associated metabolites
Cer(d18:1/23:0); Cer(d18:1/12:0); Cer(d18:1/18:1(9Z)); Cer(d18:1/16:0); Cer(d18:1/18:0); Cer(d18:1/20:0); Cer(d18:1/22:0); Cer(d18:1/24:1(15Z)); Cer(d18:1/26:0); Cer(d18:1/24:0); Cer(d18:1/25:0); Dihydroceramide; Cer(t18:0/16:0); Cer(d18:0/12:0); Cer(d18:0/14:0); Cer(d18:0/16:0); Cer(d18:0/18:0); Cer(d18:0/18:1(11Z)); Cer(d18:0/18:1(9Z)); Cer(d18:0/20:0); Cer(d18:0/22:0); Cer(d18:0/22:1(13Z)); Cer(d18:0/23:0); Cer(d18:0/24:0); Cer(d18:0/24:1(15Z)); Cer(d18:0/25:0); Cer(d18:0/26:0); Cer(d18:0/26:1(17Z)); Cer(d18:1/14:0); Cer(d18:1/18:1(11Z)); Cer(d18:1/22:1(13Z))

References
PMID 15489334, PMID 8808629

Protein: Protein FAN (gene NSMAF, UniProt Q92636, HMDBP10942, locus 8q12-q13); also called Factor associated with N-SMase activation, Factor associated with neutral sphingomyelinase activation